Sultosilic acid
KEGG drug group DG01927

[Members]
D08550  Sultosilic acid (INN)
D08551  Sultosilic acid piperazine salt
